Curated chemical-gene interactions, Comparative Toxicogenomics Database
Organism: organism not stated

Interactions in context:
- the compound binds to and results in decreased activity of PTGER1 protein (PMID 11751431)

Compound: ONO 8711 (MeSH C122148)
